ALOXE3 (Homo sapiens): relations recorded in HumanCyc
The pairs below are inferred automatically from reactions and complexes. Any citations are for those, not for the pair itself.

ALOXE3 catalyses a step that follows the step catalysed by ALOX12B [PMID 9618483, 12881489, 15629692, 21558561, 26370990].
ALOXE3 catalyses a step that precedes the step catalysed by TGM1 [PMID 10411887, 12881489].